MNXR153095: Benzoate CoA ligase

Reaction: diphosphate (MNXM11) + benzoyl-CoA (MNXM1363941) + AMP (MNXM728294) = benzoate (MNXM217) + ATP (MNXM3) + CoA (MNXM727276)
Mass and charge balanced.
Compounds:
- diphosphate (MNXM11; chebi:33019), HO7P2, charge -3, SMILES [H]OP(=O)([O-])OP(=O)([O-])[O-]
- benzoyl-CoA (MNXM1363941; chebi:57369), C28H36N7O17P3S, charge -4, SMILES CC(C)(COP(=O)([O-])OP(=O)([O-])OC[C@H]1O[C@@H](N2C=NC3=C2N=CN=C3N)[C@H](O)[C@@H]1OP(=O)([O-])[O-])[C@@H](O)C(=O)NCCC(=O)NCCSC(=O)C1=CC=CC=C1
- AMP (MNXM728294; chebi:456215), C10H12N5O7P, charge -2, SMILES NC1=NC=NC2=C1N=CN2[C@@H]1O[C@H](COP(=O)([O-])[O-])[C@@H](O)[C@H]1O
- benzoate (MNXM217; chebi:16150), C7H5O2, charge -1, SMILES O=C([O-])C1=CC=CC=C1
- ATP (MNXM3; chebi:30616), C10H12N5O13P3, charge -4, SMILES NC1=NC=NC2=C1N=CN2[C@@H]1O[C@H](COP(=O)([O-])OP(=O)([O-])OP(=O)([O-])[O-])[C@@H](O)[C@H]1O
- CoA (MNXM727276; chebi:57287), C21H32N7O16P3S, charge -4, SMILES CC(C)(COP(=O)([O-])OP(=O)([O-])OC[C@H]1O[C@@H](N2C=NC3=C2N=CN=C3N)[C@H](O)[C@@H]1OP(=O)([O-])[O-])[C@@H](O)C(=O)NCCC(=O)NCCS
EC numbers: 6.2.1.2 (medium-chain acyl-CoA ligase); 6.2.1.25 (benzoate--CoA ligase); 6.2.1.33 (4-chlorobenzoate--CoA ligase)

The same reaction in each source database:
- BiGG BCOALIG (Benzoate CoA ligase): AMP C10H12N5O7P + Diphosphate + Benzoyl-CoA = ATP C10H12N5O13P3 + Coenzyme A + 4 H+ + Benzoate
- BiGG BZCOAFm (Benzoyl Coenzyme A Formation): AMP C10H12N5O7P + Diphosphate + Benzoyl Coenzyme A = ATP C10H12N5O13P3 + Coenzyme A + Benzoate
- KEGG R01422 (benzoate:CoA ligase (AMP-forming)): ATP + Benzoate + CoA <=> AMP + Diphosphate + Benzoyl-CoA
- MetaCyc BENZOATE--COA-LIGASE-RXN: benzoate + coenzyme A + ATP => benzoyl-CoA + diphosphate + AMP
- Rhea 10132: benzoate + ATP + CoA = benzoyl-CoA + AMP + diphosphate
- SABIO-RK 1609: ATP + Coenzyme A + Benzoate = Diphosphate + AMP + Benzoyl-CoA
- ModelSEED rxn01035 (benzoate:CoA ligase (AMP-forming); Benzoate:CoA ligase (AMP-forming); R01422; benzoate-CoA ligase; benzoate-coenzyme A ligase; benzoyl CoA synthetase (AMP forming); benzoyl-coenzyme A synthetase): ATP + CoA + Benzoate = PPi + AMP + H+ + Benzoyl-CoA
- VMH BZCOAFm: Coenzyme A + ATP + benzoate => AMP + Diphosphate + Benzoyl-CoA
